Ortholog: THO complex subunit 6
KEGG ortholog K13175
Symbol: THOC6

[Pathways]
* Nucleocytoplasmic transport (map03013)
* Spliceosome (map03040)

[Diseases]
* Beaulieu-Boycott-Innes syndrome (H02253)

[Functional classification]
* KEGG Orthology (KO) > Brite Hierarchies > Protein families: genetic information processing > Messenger RNA biogenesis
* KEGG Orthology (KO) > Brite Hierarchies > Protein families: genetic information processing > Spliceosome
* Messenger RNA biogenesis > Eukaryotic type > mRNA surveillance and transport factors > Transport factors > TREX complex
* Spliceosome > Other splicing related proteins > Spliceosome associated proteins (SAPs) > TREX complex

[Genes in model organisms]
* Homo sapiens (human): THOC6
* Mus musculus (house mouse): Thoc6
* Drosophila melanogaster (fruit fly): thoc6
* Arabidopsis thaliana (thale cress): DWA1
* Rattus norvegicus (rat): Thoc6
* Danio rerio (zebrafish): thoc6
* Oryza sativa japonica (Japanese rice): 4346861

[Cross-references]
* TC: 3.A.22.1

[References]
* Masuda S et al. Recruitment of the human TREX complex to mRNA during splicing. Genes Dev 19:1512-7 (2005) doi:10.1101/gad.1302205
